# putative glycosyltransferase (PA5455)

Organism: Pseudomonas aeruginosa PAO1
Location: Cytoplasmic
General function: lipopolysaccharide biosynthetic process, biosynthetic process, O antigen biosynthetic process
Specific function: transferase activity, transferring glycosyl groups, transferase activity, transferring glycosyl groups